Mechanism underlying how BYD exerts a cardioprotective effect
BYD Ameliorates Oxidative Stress-Induced Myocardial Apoptosis in Heart Failure Post-Acute Myocardial Infarction via the P38 MAPK-CRYAB Signaling Pathway. Yi Zhang, et al. Front Physiol. 2018;9:505. PMC5951999, F7

Potential mechanism underlying how BYD exerts a cardioprotective effect.

Automatic matches of the figure's words to Homo sapiens gene names (unchecked): BCL2, BAX, MAPKAPK2, CRYAB
